Reaction: GDP (MNXM1103285) + diphosphate (MNXM11) + H(+) (MNXM1) = guanosine 3',5'-bis(diphosphate) (MNXM1189) + H2O (WATER)
Mass and charge balanced.
Compounds:
- GDP (MNXM1103285; chebi:58189), C10H12N5O11P2, charge -3, SMILES NC1=NC2=C(N=CN2[C@@H]2O[C@H](COP(=O)([O-])OP(=O)([O-])[O-])[C@@H](O)[C@H]2O)C(=O)N1
- diphosphate (MNXM11; chebi:33019), HO7P2, charge -3, SMILES [H]OP(=O)([O-])OP(=O)([O-])[O-]
- H(+) (MNXM1; mnx:PROTON), H, charge 1, SMILES [H+]
- guanosine 3',5'-bis(diphosphate) (MNXM1189; chebi:77828), C10H12N5O17P4, charge -5, SMILES NC1=NC2=C(N=CN2[C@@H]2O[C@H](COP(=O)([O-])OP(=O)([O-])O)[C@@H](OP(=O)([O-])OP(=O)([O-])[O-])[C@H]2O)C(=O)N1
- H2O (WATER; mnx:WATER), H2O, charge 0, SMILES [H]O[H]

The same reaction in each source database:
- BiGG: GDP C10H12N5O11P2 + Diphosphate = H2O H2O + Guanosine 3',5'-bis(diphosphate)
- BiGG: GDP C10H12N5O11P2 + H+ + Diphosphate = H2O H2O + Guanosine 3',5'-bis(diphosphate)
- KEGG: Guanosine 3',5'-bis(diphosphate) + H2O <=> GDP + Diphosphate
- MetaCyc: ppGpp + H2O => diphosphate + GDP
- Rhea: guanosine 3',5'-bis(diphosphate) + H2O = GDP + diphosphate + H(+)
- SABIO-RK: H2O + Guanosine 3',5'-bis(diphosphate) = Diphosphate + GDP
- ModelSEED: H2O + Guanosine 3',5'-bis(diphosphate) = PPi + GDP
- VMH: Water + Guanosine 3,5-bis(diphosphate) => Diphosphate + GDP

Names: Guanosine-3',5'-bis(diphosphate) 3'-diphosphatase; PPGPP phosphohydrolase; guanosine-3',5'-bis(diphosphate) 3'-diphosphohydrolase; Guanosine-3',5'-bis(diphosphate) 3'-pyrophosphohydrolase; PpGpp phosphohydrolase; PpGpp-3'-pyrophosphohydrolase; R00336; guanosine-3',5'-bis(diphosphate) 3'-diphosphatase; guanosine-3',5'-bis(diphosphate) 3'-pyrophosphatase; rxn526_p
EC numbers: 3.1.7.2 (guanosine-3',5'-bis(diphosphate) 3'-diphosphatase)
Source identifiers: BiGG PPGPPDP, BiGG PPGPPDP_c, KEGG R00336, MetaCyc PPGPPSYN-RXN, Rhea 14253, SABIO-RK 78, ModelSEED rxn00242, ModelSEED rxn33062, VMH PPGPPDP
MetaNetX MNXR188692
